MNXR192757: reaction in the MetaNetX namespace

Reaction: 2-Methoxy-6-all-trans-polyprenyl-1,4-benzoquinol + H2O = O2 + 2-Polyprenyl-6-methoxyphenol
Not balanced or not checked.
Compounds:
- 2-Methoxy-6-all-trans-polyprenyl-1,4-benzoquinol (MNXM728380; keggC:C19858), C17H24O3, charge 0, SMILES COC1=CC(O)=CC(C/C=C(\C)CCC=C(C)C)=C1O
- H2O (WATER; mnx:WATER), H2O, charge 0, SMILES [H]O[H]
- O2 (MNXM735438; chebi:15379), O2, charge 0, SMILES O=O
- 2-Polyprenyl-6-methoxyphenol (MNXM736937; chebi:81179), C17H24O2, charge 0, SMILES COC1=CC=CC(C/C=C(\C)CCC=C(C)C)=C1O
EC numbers: 1.14.13.-

The same reaction in each source database:
- KEGG R12658: 2-Polyprenyl-6-methoxyphenol + Oxygen <=> 2-Methoxy-6-all-trans-polyprenyl-1,4-benzoquinol + H2O
